Brassinosteroid biosynthesis: steps and enzymes across species

Class: Plant hormone biosynthesis. Curated in 6 organisms.

Members:
- Steroid (22S)-hydroxylase (EC 1.14.14.178), 4 proteins: a C28-steroid + reduced [NADPH--hemoprotein reductase] + O2 = a (22S)-22-hydroxy C28-steroid + oxidized [NADPH--hemoprotein reductase] + H2O + H(+); campesterol + reduced [NADPH--hemoprotein reductase] + O2 = (22S)-22-hydroxycampesterol + oxidized [NADPH--hemoprotein reductase] + H2O + H(+); campestanol + reduced [NADPH--hemoprotein reductase] + O2 = 6-deoxycathasterone + oxidized [NADPH--hemoprotein reductase] + H2O + H(+)
- Cytochrome P450 85A1 (EC 1.14.14.-), 3 proteins: 6-deoxoteasterone + reduced [NADPH--hemoprotein reductase] + O2 = 6alpha-hydroxyteasterone + oxidized [NADPH--hemoprotein reductase] + H2O + H(+); 6alpha-hydroxytyphasterol + reduced [NADPH--hemoprotein reductase] + O2 = teasterone + oxidized [NADPH--hemoprotein reductase] + 2 H2O + H(+); 3-dehydro-6-deoxoteasterone + reduced [NADPH--hemoprotein reductase] + O2 = 3-dehydro-6alpha-hydroxyteasterone + oxidized [NADPH--hemoprotein reductase] + H2O + H(+); 3-dehydro-6alpha-hydroxyteasterone + reduced [NADPH--hemoprotein reductase] + O2 = 3-dehydroteasterone + oxidized [NADPH--hemoprotein reductase] + 2 H2O + H(+); 6-deoxotyphasterol + reduced [NADPH--hemoprotein reductase] + O2 = 6alpha-hydroxytyphasterol + oxidized [NADPH--hemoprotein reductase] + H2O + H(+); 6alpha-hydroxytyphasterol + reduced [NADPH--hemoprotein reductase] + O2 = typhasterol + oxidized [NADPH--hemoprotein reductase] + 2 H2O + H(+); 3-dehydro-6-deoxoteasterone + 2 reduced [NADPH--hemoprotein reductase] + 2 O2 = 3-dehydroteasterone + 2 oxidized [NADPH--hemoprotein reductase] + 3 H2O + 2 H(+); 6-deoxoteasterone + 2 reduced [NADPH--hemoprotein reductase] + 2 O2 = teasterone + 2 oxidized [NADPH--hemoprotein reductase] + 3 H2O + 2 H(+); 6-deoxotyphasterol + 2 reduced [NADPH--hemoprotein reductase] + 2 O2 = typhasterol + 2 oxidized [NADPH--hemoprotein reductase] + 3 H2O + 2 H(+)
- Cytochrome P450 724B1 (EC 1.14.14.-), 2 proteins: campesterol + reduced [NADPH--hemoprotein reductase] + O2 = (22S)-22-hydroxycampesterol + oxidized [NADPH--hemoprotein reductase] + H2O + H(+)
- Cytochrome P450 90A3 (EC 1.14.99.-), 2 proteins
- Cytochrome P450 90A4 (EC 1.14.99.-), 2 proteins
- Steroid 5-alpha-reductase DET2 (EC 1.3.1.22), 2 proteins: a 3-oxo-5alpha-steroid + NADP(+) = a 3-oxo-Delta(4)-steroid + NADPH + H(+)
- 3beta,22alpha-dihydroxysteroid 3-dehydrogenase (EC 1.14.19.79), 2 proteins: (22S)-22-hydroxycampesterol + reduced [NADPH--hemoprotein reductase] + O2 = (22S)-22-hydroxycampest-4-en-3-one + oxidized [NADPH--hemoprotein reductase] + 2 H2O + H(+); 6-deoxoteasterone + reduced [NADPH--hemoprotein reductase] + O2 = 3-dehydro-6-deoxoteasterone + oxidized [NADPH--hemoprotein reductase] + 2 H2O + H(+); 6-deoxycathasterone + reduced [NADPH--hemoprotein reductase] + O2 = (22S,24R)-22-hydroxy-5alpha-ergostan-3-one + oxidized [NADPH--hemoprotein reductase] + 2 H2O + H(+); (22R,23R)-22,23-dihydroxycampesterol + reduced [NADPH--hemoprotein reductase] + O2 = (22R,23R)-22,23-dihydroxycampest-4-en-3-one + oxidized [NADPH--hemoprotein reductase] + 2 H2O + H(+)
- Brassinosteroid-related acyltransferase 1 (EC 2.3.1.-), 1 protein
- Protein BRI1-5 ENHANCED 1 (EC 1.1.1.-), 1 protein
- Cytochrome P450 85A1 (EC 1.14.14.179), 1 protein: 6-deoxoteasterone + reduced [NADPH--hemoprotein reductase] + O2 = 6alpha-hydroxyteasterone + oxidized [NADPH--hemoprotein reductase] + H2O + H(+); 6alpha-hydroxytyphasterol + reduced [NADPH--hemoprotein reductase] + O2 = teasterone + oxidized [NADPH--hemoprotein reductase] + 2 H2O + H(+); 3-dehydro-6-deoxoteasterone + reduced [NADPH--hemoprotein reductase] + O2 = 3-dehydro-6alpha-hydroxyteasterone + oxidized [NADPH--hemoprotein reductase] + H2O + H(+); 3-dehydro-6alpha-hydroxyteasterone + reduced [NADPH--hemoprotein reductase] + O2 = 3-dehydroteasterone + oxidized [NADPH--hemoprotein reductase] + 2 H2O + H(+); 6-deoxotyphasterol + reduced [NADPH--hemoprotein reductase] + O2 = 6alpha-hydroxytyphasterol + oxidized [NADPH--hemoprotein reductase] + H2O + H(+); 6alpha-hydroxytyphasterol + reduced [NADPH--hemoprotein reductase] + O2 = typhasterol + oxidized [NADPH--hemoprotein reductase] + 2 H2O + H(+); 6-deoxocastasterone + reduced [NADPH--hemoprotein reductase] + O2 = 6alpha-hydroxycastasterone + oxidized [NADPH--hemoprotein reductase] + H2O + H(+); 6alpha-hydroxycastasterone + reduced [NADPH--hemoprotein reductase] + O2 = castasterone + oxidized [NADPH--hemoprotein reductase] + 2 H2O + H(+); 6-deoxocastasterone + 2 reduced [NADPH--hemoprotein reductase] + 2 O2 = castasterone + 2 oxidized [NADPH--hemoprotein reductase] + 3 H2O + 2 H(+); 6-deoxoteasterone + 2 reduced [NADPH--hemoprotein reductase] + 2 O2 = teasterone + 2 oxidized [NADPH--hemoprotein reductase] + 3 H2O + 2 H(+); 6-deoxotyphasterol + 2 reduced [NADPH--hemoprotein reductase] + 2 O2 = typhasterol + 2 oxidized [NADPH--hemoprotein reductase] + 3 H2O + 2 H(+); 3-dehydro-6-deoxoteasterone + 2 reduced [NADPH--hemoprotein reductase] + 2 O2 = 3-dehydroteasterone + 2 oxidized [NADPH--hemoprotein reductase] + 3 H2O + 2 H(+)
- Cytochrome P450 85A2 (EC 1.14.14.180, 1.14.14.-, 1.14.14.179), 1 protein: 6-deoxoteasterone + reduced [NADPH--hemoprotein reductase] + O2 = 6alpha-hydroxyteasterone + oxidized [NADPH--hemoprotein reductase] + H2O + H(+); 6alpha-hydroxytyphasterol + reduced [NADPH--hemoprotein reductase] + O2 = teasterone + oxidized [NADPH--hemoprotein reductase] + 2 H2O + H(+); 3-dehydro-6-deoxoteasterone + reduced [NADPH--hemoprotein reductase] + O2 = 3-dehydro-6alpha-hydroxyteasterone + oxidized [NADPH--hemoprotein reductase] + H2O + H(+); 3-dehydro-6alpha-hydroxyteasterone + reduced [NADPH--hemoprotein reductase] + O2 = 3-dehydroteasterone + oxidized [NADPH--hemoprotein reductase] + 2 H2O + H(+); 6-deoxotyphasterol + reduced [NADPH--hemoprotein reductase] + O2 = 6alpha-hydroxytyphasterol + oxidized [NADPH--hemoprotein reductase] + H2O + H(+); 6alpha-hydroxytyphasterol + reduced [NADPH--hemoprotein reductase] + O2 = typhasterol + oxidized [NADPH--hemoprotein reductase] + 2 H2O + H(+); 6-deoxocastasterone + reduced [NADPH--hemoprotein reductase] + O2 = 6alpha-hydroxycastasterone + oxidized [NADPH--hemoprotein reductase] + H2O + H(+); 6alpha-hydroxycastasterone + reduced [NADPH--hemoprotein reductase] + O2 = castasterone + oxidized [NADPH--hemoprotein reductase] + 2 H2O + H(+); 6-deoxo-28-norteasterone + 2 reduced [NADPH--hemoprotein reductase] + 2 O2 = 28-norteasterone + 2 oxidized [NADPH--hemoprotein reductase] + 3 H2O + 2 H(+); 6-deoxo-28-norteasterone + reduced [NADPH--hemoprotein reductase] + O2 = 6alpha-hydroxy-28-norteasterone + oxidized [NADPH--hemoprotein reductase] + H2O + H(+); 6alpha-hydroxy-28-norteasterone + reduced [NADPH--hemoprotein reductase] + O2 = 28-norteasterone + oxidized [NADPH--hemoprotein reductase] + 2 H2O + H(+); 6-deoxo-28-nortyphasterol + 2 reduced [NADPH--hemoprotein reductase] + 2 O2 = 28-nortyphasterol + 2 oxidized [NADPH--hemoprotein reductase] + 3 H2O + 2 H(+); 6-deoxo-28-nortyphasterol + reduced [NADPH--hemoprotein reductase] + O2 = 6alpha-hydroxy-28-nortyphasterol + oxidized [NADPH--hemoprotein reductase] + H2O + H(+); 6alpha-hydroxy-28-nortyphasterol + reduced [NADPH--hemoprotein reductase] + O2 = 28-nortyphasterol + oxidized [NADPH--hemoprotein reductase] + 2 H2O + H(+); 6-deoxo-28-norcastasterone + 2 reduced [NADPH--hemoprotein reductase] + 2 O2 = 28-norcastasterone + 2 oxidized [NADPH--hemoprotein reductase] + 3 H2O + 2 H(+); 6-deoxo-28-norcastasterone + reduced [NADPH--hemoprotein reductase] + O2 = 6alpha-hydroxy-28-norcastasterone + oxidized [NADPH--hemoprotein reductase] + H2O + H(+); 6alpha-hydroxy-28-norcastasterone + reduced [NADPH--hemoprotein reductase] + O2 = 28-norcastasterone + oxidized [NADPH--hemoprotein reductase] + 2 H2O + H(+); 3-dehydro-6-deoxo-28-norteasterone + 2 reduced [NADPH--hemoprotein reductase] + 2 O2 = 6-dehydro-28-norteasterone + 2 oxidized [NADPH--hemoprotein reductase] + 3 H2O + 2 H(+); 3-dehydro-6-deoxo-28-norteasterone + reduced [NADPH--hemoprotein reductase] + O2 = 3-dehydro-6alpha-hydroxy-28-norteasterone + oxidized [NADPH--hemoprotein reductase] + H2O + H(+); 3-dehydro-6alpha-hydroxy-28-norteasterone + reduced [NADPH--hemoprotein reductase] + O2 = 6-dehydro-28-norteasterone + oxidized [NADPH--hemoprotein reductase] + 2 H2O + H(+); teasterone + reduced [NADPH--hemoprotein reductase] + O2 = 7-oxateasterone + oxidized [NADPH--hemoprotein reductase] + H2O + H(+); castasterone + reduced [NADPH--hemoprotein reductase] + O2 = brassinolide + oxidized [NADPH--hemoprotein reductase] + H2O + H(+); typhasterol + reduced [NADPH--hemoprotein reductase] + O2 = 7-oxatyphasterol + oxidized [NADPH--hemoprotein reductase] + H2O + H(+); 6-deoxocastasterone + 2 reduced [NADPH--hemoprotein reductase] + 2 O2 = castasterone + 2 oxidized [NADPH--hemoprotein reductase] + 3 H2O + 2 H(+); 6-deoxoteasterone + 2 reduced [NADPH--hemoprotein reductase] + 2 O2 = teasterone + 2 oxidized [NADPH--hemoprotein reductase] + 3 H2O + 2 H(+); 6-deoxotyphasterol + 2 reduced [NADPH--hemoprotein reductase] + 2 O2 = typhasterol + 2 oxidized [NADPH--hemoprotein reductase] + 3 H2O + 2 H(+); 3-dehydro-6-deoxoteasterone + 2 reduced [NADPH--hemoprotein reductase] + 2 O2 = 3-dehydroteasterone + 2 oxidized [NADPH--hemoprotein reductase] + 3 H2O + 2 H(+)
- 3-epi-6-deoxocathasterone 23-monooxygenase CYP90C1 (EC 1.14.14.147, 1.14.14.-), 1 protein: 3-epi-6-deoxocathasterone + reduced [NADPH--hemoprotein reductase] + O2 = 6-deoxotyphasterol + oxidized [NADPH--hemoprotein reductase] + H2O + H(+); (22S,24R)-22-hydroxy-5alpha-ergostan-3-one + reduced [NADPH--hemoprotein reductase] + O2 = 3-dehydro-6-deoxoteasterone + oxidized [NADPH--hemoprotein reductase] + H2O + H(+)
- 3-epi-6-deoxocathasterone 23-monooxygenase CYP90D1 (EC 1.14.14.147, 1.14.14.-), 1 protein: 3-epi-6-deoxocathasterone + reduced [NADPH--hemoprotein reductase] + O2 = 6-deoxotyphasterol + oxidized [NADPH--hemoprotein reductase] + H2O + H(+); (22S,24R)-22-hydroxy-5alpha-ergostan-3-one + reduced [NADPH--hemoprotein reductase] + O2 = 3-dehydro-6-deoxoteasterone + oxidized [NADPH--hemoprotein reductase] + H2O + H(+)
- Steroid 5-alpha-reductase DET2 (EC 1.3.1.22, 1.3.1.-), 1 protein: a 3-oxo-5alpha-steroid + NADP(+) = a 3-oxo-Delta(4)-steroid + NADPH + H(+); 5alpha-campestan-3-one + NADP(+) = campest-4-en-3-one + NADPH + H(+); (22S,24R)-22-hydroxy-5alpha-ergostan-3-one + NADP(+) = (22S)-22-hydroxycampest-4-en-3-one + NADPH + H(+); 3-dehydro-6-deoxoteasterone + NADP(+) = (22R,23R)-22,23-dihydroxycampest-4-en-3-one + NADPH + H(+)
- Cytochrome P450 90D2 (EC 1.14.14.-), 1 protein: 6-deoxoteasterone + reduced [NADPH--hemoprotein reductase] + O2 = 3-dehydro-6-deoxoteasterone + oxidized [NADPH--hemoprotein reductase] + 2 H2O + H(+)
- Cytochrome P450 90D2 (EC 1.14.19.-), 1 protein: 6-deoxoteasterone + reduced [NADPH--hemoprotein reductase] + O2 = 3-dehydro-6-deoxoteasterone + oxidized [NADPH--hemoprotein reductase] + 2 H2O + H(+)
- Cytochrome P450 90D2 (EC 1.14.14.147, 1.14.14.-), 1 protein: 3-epi-6-deoxocathasterone + reduced [NADPH--hemoprotein reductase] + O2 = 6-deoxotyphasterol + oxidized [NADPH--hemoprotein reductase] + H2O + H(+); (22S,24R)-22-hydroxy-5alpha-ergostan-3-one + reduced [NADPH--hemoprotein reductase] + O2 = 3-dehydro-6-deoxoteasterone + oxidized [NADPH--hemoprotein reductase] + H2O + H(+); 6-deoxycathasterone + reduced [NADPH--hemoprotein reductase] + O2 = 6-deoxoteasterone + oxidized [NADPH--hemoprotein reductase] + H2O + H(+)
- Protein DEETIOLATED 2 (EC 1.3.1.22), 1 protein: a 3-oxo-5alpha-steroid + NADP(+) = a 3-oxo-Delta(4)-steroid + NADPH + H(+); 5alpha-campestan-3-one + NADP(+) = campest-4-en-3-one + NADPH + H(+); (22S,24R)-22-hydroxy-5alpha-ergostan-3-one + NADP(+) = (22S)-22-hydroxycampest-4-en-3-one + NADPH + H(+)
- Cytochrome P450 85A3 (EC 1.14.14.180, 1.14.14.179), 1 protein: 6-deoxocastasterone + reduced [NADPH--hemoprotein reductase] + O2 = 6alpha-hydroxycastasterone + oxidized [NADPH--hemoprotein reductase] + H2O + H(+); 6alpha-hydroxycastasterone + reduced [NADPH--hemoprotein reductase] + O2 = castasterone + oxidized [NADPH--hemoprotein reductase] + 2 H2O + H(+); castasterone + reduced [NADPH--hemoprotein reductase] + O2 = brassinolide + oxidized [NADPH--hemoprotein reductase] + H2O + H(+); 6-deoxocastasterone + 2 reduced [NADPH--hemoprotein reductase] + 2 O2 = castasterone + 2 oxidized [NADPH--hemoprotein reductase] + 3 H2O + 2 H(+)
